Lipoprotein biosynthesis (diacylglyceryl transfer) in Psychromonas ingrahamii (strain DSM 17664 / CCUG 51855 / 37)

Class: Protein modification

Member: Phosphatidylglycerol--prolipoprotein diacylglyceryl transferase, gene lgt (Ping_0505), UniProt A1SS95, EC 2.5.1.145
  L-cysteinyl-[prolipoprotein] + a 1,2-diacyl-sn-glycero-3-phospho-(1'-sn-glycerol) = an S-1,2-diacyl-sn-glyceryl-L-cysteinyl-[prolipoprotein] + sn-glycerol 1-phosphate + H(+) [RHEA:56712]
  Location: Cell inner membrane; Multi-pass membrane protein
  Evidence for the pathway: by sequence model
